Text mining of the figure suggests these Homo sapiens genes: TS13, ERF, MYB, MYC

Caption: Schematic diagram of plant-pathogen interaction upon P. brassicae inoculation in B. napus. Heatmaps were developed using log2 fold change values at 7-, 14-, and 21-DPI and were shown besides each major metabolic processes in the plant-pathogen interaction pathway indicated by a dark solid arrow. Dark Green indicates increase in abundance and light color indicates decrease in abundance. Predicted proteins that were included in the heatmaps were significantly (q < 0.05) differentially abundant at least in one time point across all genotypes investigated. During P. brassicae infection, pathogen releases signal metabolites such as PAMPs and effectors and these elicitors were recognized by host cells. Plant receptors such as receptor like -kinases and -proteins (RLKs/RLPs) and resistance (R) proteins interact with the pathogen signal compounds, thereby activates the MAP kinases (signal transduction). Transcription factors are regulated and successively plant defense related metabolic pathways are activated, proteins related to phytohormone biosynthesis pathway, especially SA, JA, and ET biosynthetic pathway and other secondary metabolism were activated. Pathogen defense related secondary metabolites such as glucosinolates, small molecules thaumatin, polyssacharides (lignin), glycosyl hydrolases (chitinases), and a spectrum of antimicrobial and defense related proteins including dehydrin proteins were differentially accumulated in response to the pathogen. Growth regulators, auxin (AU) and cytokinin (CK) were manipulated by the pathogen, the hormones are regulated abnormally, thereby leading to the hypertrophy in the root tissues. There is an interplay between ROS and calcium signaling compounds during plant and pathogen (P. brassicae) interaction. Calcium acts as a second messenger and with the involvement of Ca2+ -pumps, -buffers, and –exchangers, they orchestrates and regulates cellular processes and participates in an interplay with other signaling transduction processes such as ROS. Detail annotation of protein ids shown in the heatmaps are provided in the supplementary tables: TS7 – TS13 (–). Avr, avirulence factor; RLP, receptor like proteins; RLK, receptor like kinase; SA, salicylic acid; JA, jasmonic acid; ET, ethylene; CY, cytokinin; AU, auxin; PRR, pathogen recognition receptor; PAMP, pathogen associated molecular pattern; MAPK, mitogen-activated protein kinase; TIR, toll/interleukin-1 receptor; NBS, nucleotide binding site; LRR, leucine rich repeat; APR, adult plant resistance. PgR-7d, CR progeny 7 DPI; PgR-14d, CR progeny 14 DPI; PgR-21d, CR progeny 21 DPI; PgS, CS progeny; PrR, CR parent; PrS, CS parent.
Paper: A Proteome-Level Investigation Into Plasmodiophora brassicae Resistance in Brassica napus Canola. Dinesh Adhikary, et al. Front Plant Sci. 2022;13:860393. PMC8988049, F7
Pathway figure: Proteome-Level Investigation Into Plasmodiophora brassicae Resistance in Brassica napus Canola
